Organism: Homo sapiens
Source: CollecTRI2
Regulator class: candidate transcription cofactor
Content: signed links from curated resources and from text mining of abstracts (ExTRI2); counts in brackets are statements of an increase or a decrease

Activated targets (11):
- IFNA1 (interferon alpha 1): ExTRI2 (4 up, 1 down); PMID 30635239, 33476694, 24931123, 29973937
- CD40LG (CD40 ligand): ExTRI2; PMID 35183246
- RNASEL (ribonuclease L): ExTRI2; PMID 29973937
- IFNB1 (interferon beta 1): ExTRI2; PMID 30240816
- CCL2 (C-C motif chemokine ligand 2): ExTRI2; PMID 27190175
- RIGI (RNA sensor RIG-I): ExTRI2; PMID 24931123
- CD70 (CD70 molecule): ExTRI2; PMID 35183246
- NOS3 (nitric oxide synthase 3): ExTRI2; PMID 36333342
- TNF (tumor necrosis factor): ExTRI2; PMID 32321151, 31855809
- TET1 (tet methylcytosine dioxygenase 1): ExTRI2 (3 up, 0 down); PMID 35183246
- IL1B (interleukin 1 beta): ExTRI2; PMID 32321151, 31855809

Repressed targets (1):
- MIR584 (microRNA 584): ExTRI2; PMID 36333342

Targets with no sign in the literature, given a positive sign by the database's default rules (3):
- CRP (C-reactive protein): ExTRI2; PMID 21943158
- GGT1 (gamma-glutamyltransferase 1): ExTRI2; PMID 21943158
- MBD1 (methyl-CpG binding domain protein 1): ExTRI2; PMID 14728690

Regulator: OASL (2'-5'-oligoadenylate synthetase like)
